Integration of differentially expressed mRNAs, microRNA target gene, lncRNA target gene and protein modulating focal adhesion function in human brain microvascular endothelial cells treated with Gamma-valerolactones and stressed with TNFA
Integrated Multi-Omic Analyses of the Genomic Modifications by Gut Microbiome-Derived Metabolites of Epicatechin, 5-(4′-Hydroxyphenyl)-γ-Valerolactone, in TNFalpha-Stimulated Primary Human Brain Microvascular Endothelial Cells. Karla Fabiola Corral-Jara, et al. Front Neurosci. 2021;15:622640. PMC8033932, F10

Integration of differentially expressed mRNAs, microRNA target gene, lncRNA target gene and protein modulating focal adhesion function in human brain microvascular endothelial cells treated with γ-valerolactones and stressed with TNF-α. (A) Heatmap of differentially expressed gene pathways, miRNA target gene pathways, lncRNA gene pathways and protein pathways. The intensity of the blue color depends on the number of genes in each pathway, the lighter blue color is indicative of a higher number of genes. Comparisons of pathways between biological categories identified a group of pathways in common including chemokine signaling pathway, cytokine cytokine receptor, focal adhesion, gap junction, FOXO signaling, fatty acid metabolism, and pathways that regulate endothelial cell interaction and permeability. (B) A representative integrated analysis of differentially expressed genes and proteins, and target genes of differentially expressed miRNAs, lncRNA is shown for Focal adhesion. Yellow = differentially expressed genes; Red = target genes of differentially expressed miRNAs, Green = target genes of differentially expressed lncRNAs, Blue = differentially expressed proteins. Color gradations = genes identified in both omic maps.
